Text mining of the figure suggests these Homo sapiens genes: MIR421, SOX4, PTEN, BTG1, MTOR, EGFR
Text mining of the figure suggests these Mus musculus genes: Mir493, Mir421, Sox4, Pten, Btg1, Mtor, Egfr

Caption: Local anesthetics inhibit cell proliferation, migration and invasion and promote cancer cell death via inhibition of several signaling pathway. Akt, protein kinase B; BTG1, B cell translocation gene 1; DDP, cisplatin; EGFR, Epithelial growth factor receptor; ERK, extracellular signal-regulated kinase; mTOR, mammalian Target of Rapamycin; PI3K, phosphoinositide-3 kinase; PTEN, Phosphatase and TENsin homolog; SOX4, SRY-Box Transcription Factor 4.
Paper: Impact of local anesthetics on epigenetics in cancer. Lucillia Bezu, et al. Front Oncol. 2022;12:849895. PMC9468863, F2
Pathway figure: Impact of local anesthetics on epigenetics in cancer
